NOZUE_DARK-INDUCED-GROWTH_DIFF
Arabidopsis thaliana, PlantGSEA

Higher significantly expression in dark-induced growth periods (Table 1 PubmedID:17589502)

Most organisms use circadian oscillators to coordinate physiological and developmental processes such as growth with predicTable daily environmental changes like sunrise and sunset. The importance of such coordination is highlighted by studies showing that circadian dysfunction causes reduced fitness in bacteria1 and plants2, as well as sleep and psychological disorders in humans3. Plant cell growth requires energy and water¡ªfactors that oscillate owing to diurnal environmental changes. Indeed, two important factors controlling stem growth are the internal circadian oscillator4, 5, 6 and external light levels7. However, most circadian studies have been performed in constant conditions, precluding mechanistic study of interactions between the clock and diurnal variation in the environment. Studies of stem elongation in diurnal conditions have revealed complex growth patterns, but no mechanism has been described8, 9, 10. Here we show that the growth phase of Arabidopsis seedlings in diurnal light conditions is shifted 8¨C12 h relative to plants in continuous light, and we describe a mechanism underlying this environmental response. We find that the clock regulates transcript levels of two basic helix¨Cloop¨Chelix genes, phytochrome-interacting factor 4 (PIF4) and PIF5, whereas light regulates their protein abundance. These genes function as positive growth regulators; the coincidence of high transcript levels (by the clock) and protein accumulation (in the dark) allows them to promote plant growth at the end of the night. Thus, these two genes integrate clock and light signalling, and their coordinated regulation explains the observed diurnal growth rhythms. This interaction may serve as a paradigm for understanding how endogenous and environmental signals cooperate to control other processes.

Authors: Liming Lai and Xijin Ge
Collection: Literature

Genes (39):
- ACS8 (1-amino-cyclopropane-1-carboxylate synthase 8)
- ARGOS (auxin-regulated gene involved in organ size)
- AT1G73480 (alpha/beta-Hydrolases superfamily protein)
- AT1G80130 (Tetratricopeptide repeat (TPR)-like superfamily protein)
- AT2G47780 (Rubber elongation factor protein (REF))
- AT3G10113 (Homeodomain-like superfamily protein)
- AT3G12320 (uncharacterized protein)
- AT3G54500 (agglutinin-like protein)
- AT5G01790 (uncharacterized protein)
- AT5G02540 (NAD(P)-binding Rossmann-fold superfamily protein)
- AT5G06980 (uncharacterized protein)
- AT5G44440 (FAD-binding Berberine family protein)
- AT5G64170 (dentin sialophosphoprotein-like protein)
- ATMG00660
- CDEF1 (GDSL-like Lipase/Acylhydrolase superfamily protein)
- CDF3 (cycling DOF factor 3)
- COL5 (CONSTANS-like 5)
- ELIP1 (Chlorophyll A-B binding family protein)
- EPR1 (Homeodomain-like superfamily protein)
- G3Pp1 (putative glycerol-3-phosphate transporter 1)
- GA20OX1 (2-oxoglutarate (2OG) and Fe(II)-dependent oxygenase superfamily protein)
- GH3.3 (Auxin-responsive GH3 family protein)
- GI (gigantea protein (GI))
- HEC1 (basic helix-loop-helix (bHLH) DNA-binding superfamily protein)
- IAA19 (indole-3-acetic acid inducible 19)
- IAA29 (indole-3-acetic acid inducible 29)
- ICL (isocitrate lyase)
- MGL (methionine gamma-lyase)
- PHT4;1 (phosphate transporter 4;1)
- PIF4 (phytochrome interacting factor 4)
- PIL6 (phytochrome interacting factor 3-like 6)
- PORA (protochlorophyllide oxidoreductase A)
- PRE1 (basic helix-loop-helix (bHLH) DNA-binding family protein)
- PRR7 (pseudo-response regulator 7)
- SAUR9 (SAUR-like auxin-responsive protein family)
- ST2A (sulfotransferase 2A)
- STO (B-box zinc finger family protein)
- WES1 (Auxin-responsive GH3 family protein)
- YUC8 (Flavin-binding monooxygenase family protein)
